# PKC

Organism: Rattus norvegicus OX=10116
Source: iPTMnet
Note: the organism is that of the substrates

Substrates (phosphorylation sites) (1):
- Q6LED0: T12 (UniProt); PMID 12560483
